SynGO synapse annotation of Mylk
GO-CAM causal activity model. Organism: Rattus norvegicus.
Rationale: Both chemical inhibition of MLCK (MYLK) and down-regulation of MLCK with shRNAs impaired endocytosis following action potentials delivered at 5-40 Hz (Figures 1 and 4), whereas MLCK down-regulation did not change Ca2+channel current in the soma or vesicle exocytosis at boutons (Figure 5). Acute inhibition of myosin II similarly impaired endocytosis (Figure 6). Authors conclude that MLCK regulates endocytosis by functioning between Ca2+/calmodulin and Myosin.. Experimental description: M&M: "Dissociated culture of rat hippocampal neurons was prepared" For experiments on MLCK downregulation, we used two shRNA sequences (shMLCK 1: 5'-GCTAGATTTGACTGCAAGATT-3'; and shMLCK 2: 5'-ACTGTCCTCTATGGCAATGAT-3') previously reported against rat MLCK (Leitman et al., 2011) and a scrambled shRNA sequence (scrambled: 5'-GCGAAAGATGATAAGCTAA-3') as the control (Pasque et al., 2011).

Annotated activities:
1. activity of Mylk [PMID 27062289]
   part of: regulation of synaptic vesicle endocytosis (occurs in hippocampal formation) [PMID 27062289]

Gene products: Mylk